ZNRF1: pathway-derived functional interactions
Reactome functional interaction network. Organism: Homo sapiens.

- ZNRF1 acts on [catalysis, same complex, shared input] UBE2A.
- ZNRF1 acts on and is acted on by [catalysis, same complex, shared input] RPS27A, UBA52, UBB, UBC.
- ZNRF1 acts on and is acted on by [catalysis, shared input] BTRC, CCNF, CUL1, DTX3L, FBXL12, FBXL13, FBXL14, FBXL15, FBXL16, FBXL18, FBXL19, FBXL20, FBXL21P, FBXL22, FBXL3, FBXL4, FBXL5, FBXL7, FBXL8, FBXO10, FBXO11, FBXO15, FBXO17, FBXO2, FBXO21, FBXO22, FBXO27, FBXO30, FBXO31, FBXO32, FBXO4, FBXO40, FBXO41, FBXO44, FBXO6, FBXO7, FBXO9, FBXW10, FBXW11, FBXW12, FBXW2, FBXW4, FBXW5, FBXW7, FBXW8, FBXW9, HECTD2, HERC5, HERC6, HUWE1, LMO7, LONRF1, MIB2, MYLIP, NEDD4L, RBBP6, RBCK1, RBX1, RLIM, RNF114, RNF115, RNF144B, RNF19A, RNF19B, RNF213, RNF217, SIAH1, SIAH2, SKP1, SKP2, SMURF2, SPSB1, TRIM21, TRIM36, TRIM69, TRIP12, UBR2, UNKL, WSB1, ZNRF2.